Pathway figure: Simplified central carbon and amino acid metabolic network
Paper: Comparative Proteome Analysis in Schizosaccharomyces pombe Identifies Metabolic Targets to Improve Protein Production and Secretion. Chien-Wen Hung, et al. Mol Cell Proteomics. 2016 Oct;15(10):3090-3106. PMC5054337, F3
Text mining of the figure suggests these Homo sapiens genes: ACE, CIT, MAL

Caption: Simplified central carbon and amino acid metabolic network. Proteins from pathways involved in glycolysis, pentose phosphate pathway, TCA cycle and amino acid metabolism identified as differentially abundant. Enzymes found to be significantly higher abundant (R ≥ 1.42, NW8 v 9 p ≤ 0.0155; NW8 v 10 p ≤ 0.0165) are labeled in red; higher abundant proteins (1.25 < R < 1.42, NW8 v 9 p ≤ 0.0155; NW8 v 10 p ≤ 0.0165 < p < 0.05) are labeled in pink; significantly lower abundant proteins (R ≤ 0.704, NW8 v 9 p ≤ 0.0155; NW8 v 10 p ≤ 0.0165) are labeled in blue, and the lower abundant proteins (0.704 < R < 0.8, NW8 v 9 p ≤ 0.0155; NW8 v 10 p ≤ 0.0165 < p < 0.05) are labeled in cyan. Proteins unchanged are labeled in gray (=). Left arrows/ = : low maltase expression strain NW9 versus parental strain NW8 (NW8 v 9); right arrows/ = : high maltase expression strain NW10 versus parental strain NW8 (NW8 v 10). n.d. denotes not identified proteins.
